Organism: Homo sapiens
Source: CellChatDB v2

Ligand -> receptor pairs (+ joins subunits):
HLA-DPA1 -> CD4 (cell-cell contact; KEGG: hsa04514)
HLA-DPB1 -> CD4 (cell-cell contact; KEGG: hsa04514)
HLA-DQA1 -> CD4 (cell-cell contact; KEGG: hsa04514)
HLA-DMA -> CD4 (cell-cell contact; KEGG: hsa04514)
HLA-DMB -> CD4 (cell-cell contact; KEGG: hsa04514)
HLA-DQA2 -> CD4 (cell-cell contact; KEGG: hsa04514)
HLA-DOA -> CD4 (cell-cell contact; KEGG: hsa04514)
HLA-DOB -> CD4 (cell-cell contact; KEGG: hsa04514)
HLA-DQB1 -> CD4 (cell-cell contact; KEGG: hsa04514)
HLA-DRA -> CD4 (cell-cell contact; KEGG: hsa04514)
HLA-DRB1 -> CD4 (cell-cell contact; KEGG: hsa04514)
HLA-DRB3 -> CD4 (cell-cell contact; KEGG: hsa04514)
HLA-DRB4 -> CD4 (cell-cell contact; KEGG: hsa04514)
HLA-DRB5 -> CD4 (cell-cell contact; KEGG: hsa04514)

Ligand-side genes: HLA-DMA (HLA class II histocompatibility antigen, DM alpha chain); HLA-DMB (HLA class II histocompatibility antigen, DM beta chain); HLA-DOA (HLA class II histocompatibility antigen, DO alpha chain); HLA-DOB (HLA class II histocompatibility antigen, DO beta chain); HLA-DPA1 (HLA class II histocompatibility antigen, DP alpha 1 chain); HLA-DPB1 (HLA class II histocompatibility antigen, DP beta 1 chain); HLA-DQA1 (HLA class II histocompatibility antigen, DQ alpha 1 chain); HLA-DQA2 (HLA class II histocompatibility antigen, DQ alpha 2 chain); HLA-DQB1 (HLA class II histocompatibility antigen, DQ beta 1 chain); HLA-DRA (HLA class II histocompatibility antigen, DR alpha chain); HLA-DRB1 (HLA class II histocompatibility antigen, DRB1 beta chain); HLA-DRB3 (HLA class II histocompatibility antigen, DR beta 3 chain); HLA-DRB4 (HLA class II histocompatibility antigen, DR beta 4 chain); HLA-DRB5 (HLA class II histocompatibility antigen, DR beta 5 chain)
Receptor genes: CD4 (T-cell surface glycoprotein CD4)

Signalling family: MHC-II signalling